SPO11 (SGD:S000001014)
GO-CAM causal activity model. Organism: Saccharomyces cerevisiae S288C.

Annotated activities:
- SPO11 has DNA end binding; part of meiosis I [direct assay: PMID 9039264]
- SPO11 has chromatin binding; occurs in site of double-strand break [direct assay: PMID 23246437]
- SPO11 acts in meiotic DNA double-strand break formation [genetic interaction: PMID 2190690]
- SPO11 acts in synaptonemal complex assembly [mutant phenotype: PMID 2687110]
- SPO11 acts in homologous chromosome pairing at meiosis [mutant phenotype: PMID 8207053]
Other statements:
- SPO11 (located in condensed nuclear chromosome) [direct assay: PMID 9039264]